microRNA: rno-miR-547-3p
Species: Homo sapiens
Database: miRTarBase
Content: experimentally tested microRNA to target interactions; genes are those of the organism named

Repressed targets with strong evidence (1):
- MAP4K4 (mitogen-activated protein kinase kinase kinase kinase 4): Luciferase reporter assay, Western blotting, qRT-PCR (site CAGUCAUUUUUCUGUGUACCAAG); PMID 36045396
